oxidized plastoquinone (cpd30517) in ModelSEED biochemistry

Formed in:
- O2 + 2 H+ + Neurosporene + reduced plastoquinone <=> 2 H2O + Lycopene + oxidized plastoquinone (rxn34649)
- O2 + zeta-Carotene + reduced plastoquinone <=> 2 H2O + Neurosporene + oxidized plastoquinone (rxn34655)
- 2 Plastocyanin(Cu2+) + reduced plastoquinone <=> 2 Plastocyanin(Cu+) + oxidized plastoquinone (rxn35363)
Consumed in:
- Phytoene + oxidized plastoquinone <=> 2 H+ + Phytofluene + reduced plastoquinone (rxn34650)
- Phytofluene + oxidized plastoquinone <=> zeta-Carotene + reduced plastoquinone (rxn34651)
- 2 H2O + 4 photon (378 to 482 nm, violet/blue) + 2 oxidized plastoquinone <=> O2 (Dummy metabolite to resolve Type IV path) + 2 reduced plastoquinone (rxn35366)
- 2 H2O + 4 photon (659 to 684 nm, red) + 2 oxidized plastoquinone <=> O2 (Dummy metabolite to resolve Type IV path) + 2 reduced plastoquinone (rxn35368)